Pathway figure: IL-15 and IL-17F are differentially regulated and expressed in mycosis fungoides (MF)
Paper: IL-15 and IL-17F are differentially regulated and expressed in mycosis fungoides (MF). Andreas Willerslev-Olsen, et al. Cell Cycle. 2014 Apr 15;13(8):1306-1312. PMC4049967, F1
Possible Homo sapiens genes, matched automatically to the figure's text: JAK3, STAT3, IL17A

Caption: Figure 1. IL-15 signaling in CTCL (A) Left: In normal T cells, IL-15R activates the Jak3/STAT3 pathway, which can result in specific cytokine secretion. The specific cytokine(s) expressed depends on the activation and differentiation status of the T-cell type in question. Right: In malignant T cells from Sézary syndrome patients, IL-15 activates the Jak3/STAT3 signaling pathway, which, in turn, initiates transcription of the gene encoding IL-17A. (B) In MF it is unknown whether (1) the constitutive activation of the Jak3/STAT3 is induced by IL-15; and (2) STAT3 drives the constitutive transcription of IL-15. In other words, whether IL-15 is part of an autocrine stimulation loop involving the Jak3/STAT3 pathway and downstream target genes IL-17F and IL-15.
